Pathway: tRNA-queuosine biosynthesis
Organism: Xanthobacter versatilis

Class: tRNA modification

Member: S-adenosylmethionine:tRNA ribosyltransferase-isomerase, gene queA (Xaut_4270), UniProt A7IN97, EC 2.4.99.17
  7-aminomethyl-7-carbaguanosine(34) in tRNA + S-adenosyl-L-methionine = epoxyqueuosine(34) in tRNA + adenine + L-methionine + 2 H(+) [RHEA:32155]
  Location: Cytoplasm
  Evidence for the pathway: by sequence model
